Nipsnap3a (MGI:MGI:1920648)
Organism: Mus musculus
Type: Gene Ontology causal activity model

Annotated activities:
- Nipsnap3a has no recorded molecular function [no data found: GO_REF:0000015]
- Nipsnap3a has no recorded biological process [no data found: GO_REF:0000015]
Other statements:
- Nipsnap3a (located in mitochondrion) [high throughput direct assay: PMID 18614015]